Monocarboxylate transporter (Monocarboxylate transporter 1, SLC16A1, UniProt P53985)

Organism: Homo sapiens

Function:
Proton-linked monocarboxylate transporter. Catalyzes the rapid transport across the plasma membrane of many monocarboxylates such as lactate, pyruvate, branched-chain oxo acids derived from leucine, valine and isoleucine, and the ketone bodies acetoacetate, beta-hydroxybutyrate and acetate

Transport:
L-Lactic acid: Cytosol => Extracellular Space; transporter in Cell Membrane